Relations of Homo sapiens vitamin D2 in Recon X, through Pathway Commons
Pathway Commons derived these pairs by rule from the database's reactions. Any PMIDs belong to those reactions, and may not test the pair.

vitamin D2 is used to produce 25-hydroxyvitamin D2 [PMID 7690968].